One subsystem of Berzins2022 - Crypthecodinium cohnii medium scale model (BioModels MODEL2112300001), a genome-scale metabolic model of Crypthecodinium cohnii: 13 reactions.

1. ATP:D-fructose-6-phosphate 1-phosphotransferase, EC 2.7.1.11
   ATP + D-Fructose 6-phosphate ⇌ ADP + D-Fructose 1,6-bisphosphate  (cytoplasm)
   Note: Included by getKEGGModelForOrganism (using HMMs)

2. Fructose-bisphosphate aldolase, EC 4.1.2.13
   D-Fructose 1,6-bisphosphate ⇌ Glycerone phosphate + D-Glyceraldehyde 3-phosphate  (cytoplasm)
   Note: Included by getKEGGModelForOrganism (using HMMs)

3. Enolase, EC 4.2.1.11
   2-Phospho-D-glycerate ⇌ H2O + Phosphoenolpyruvate  (cytoplasm)
   Note: Included by getKEGGModelForOrganism (using HMMs)

4. Phosphoenolpyruvate carboxylase, EC 4.1.1.31
   Orthophosphate + Oxaloacetate ⇌ H2O + CO2 + Phosphoenolpyruvate  (cytoplasm)
   Note: Included by getKEGGModelForOrganism (using HMMs)

5. Phosphoglycerate mutase, EC 5.4.2.11, 5.4.2.12
   2-Phospho-D-glycerate ⇌ 3-Phospho-D-glycerate  (cytoplasm)
   Note: Included by getKEGGModelForOrganism (using HMMs)

6. Malate dehydrogenase  mitochondrial, EC 1.1.1.37, 1.1.1.299
   (S)-Malate + NAD+ ⇌ H+ + NADH + Oxaloacetate  (mitochondrion)
   Note: Included by getKEGGModelForOrganism (using HMMs)

7. Malate dehydrogenase, EC 1.1.1.37, 1.1.1.299
   NAD+ + (S)-Malate ⇌ NADH + Oxaloacetate + H+  (cytoplasm)
   Note: Included by getKEGGModelForOrganism (using HMMs)

8. Acetyl CoA synthetase, EC 6.2.1.1
   Acetate + ATP + CoA → Acetyl-CoA + AMP + Diphosphate  (mitochondrion)
   Note: Included by getKEGGModelForOrganism (using HMMs)

9. Acetyl-CoA synthetase, EC 6.2.1.1
   ATP + CoA + Acetate → Diphosphate + AMP + Acetyl-CoA  (cytoplasm)
   Note: Included by getKEGGModelForOrganism (using HMMs)

10. Phosphoserine phosphatase (L-serine), EC 3.1.3.3
   H2O + O-Phospho-L-serine ⇌ Orthophosphate + L-Serine  (cytoplasm)
   Note: Included by getKEGGModelForOrganism (using HMMs)

11. 5,10-methylenetetrahydromethanopterin:glycine hydroxymethyltransferase, EC 2.1.2.1
   L-Serine + 5,6,7,8-Tetrahydromethanopterin ⇌ H2O + Glycine + 5,10-Methylenetetrahydromethanopterin  (cytoplasm)
   Note: Included by getKEGGModelForOrganism (using HMMs)

12. 5,10-Methylenetetrahydrofolate:glycine hydroxymethyltransferase, EC 2.1.2.1
   H2O + Glycine + 5,10-Methylenetetrahydrofolate ⇌ L-Serine + Tetrahydrofolate  (cytoplasm)
   Note: Included by getKEGGModelForOrganism (using HMMs)

13. Formate dehydrogenase, EC 1.17.1.9
   NAD+ + Formate ⇌ NADH + CO2 + H+  (cytoplasm)
   Note: Included by getKEGGModelForOrganism (using HMMs)

Subsystem: Methane metabolism